MNXR177735: RXN0-6521.c

Reaction: RNase E mRNA processing substrate = RNase E processing product mRNA + ssRNAs
Not balanced or not checked.
Compounds:
- RNase E mRNA processing substrate (MNXM21618; metacycM:RNASE-E-MRNA-PROCESSING-SUBSTRATE)
- RNase E processing product mRNA (MNXM21619; metacycM:RNASE-E-PROCESSING-PRODUCT-MRNA)
- ssRNAs (MNXM733352; seedM:cpd28540), C15H21O22P4*5, charge -4, SMILES [*]OP(=O)([O-])OC[C@H]1O[C@@H]([*])[C@H](O)[C@@H]1OP(=O)([O-])OC[C@H]1O[C@@H]([*])[C@H](O)[C@@H]1OP(=O)([O-])OC[C@H]1O[C@@H]([*])[C@H](O)[C@@H]1OP(=O)([O-])O[*]
EC numbers: 3.1.26.12 (ribonuclease E)

The same reaction in each source database:
- ModelSEED rxn26416 (RXN0-6521.c): RNASE-E-MRNA-PROCESSING-SUBSTRATE = RNASE-E-PROCESSING-PRODUCT-MRNA + ssRNAs
- ModelSEED rxn26417 (RXN0-6521.p): RNASE-E-MRNA-PROCESSING-SUBSTRATE = RNASE-E-PROCESSING-PRODUCT-MRNA + ssRNAs
